Agmatine biosynthesis in Geobacter sp. (strain M21)

Class: Amine and polyamine biosynthesis

Sub-pathway: agmatine from L-arginine
Step 1 of 1: Biosynthetic arginine decarboxylase, gene speA (GM21_1309), UniProt C6E3V4, EC 4.1.1.19
  L-arginine + H(+) = agmatine + CO2 [RHEA:17641]
  Cofactors: Mg(2+), pyridoxal 5'-phosphate
  Evidence for the pathway: by sequence model
